C4a-Proteins (cpd22491) in ModelSEED biochemistry

Synonyms: complement component protein C4a

MetaCyc C4a-Proteins

Formed in:
- C4-Proteins <=> C4a-Proteins + C4b-Proteins (rxn18080, EC 3.4.21.104)
- H2O + C4-Proteins <=> C4a-Proteins + C4b-Proteins (rxn41651, EC 3.4.21.104, 3.4.21.42)